The regulation of Wnt pathway by malin and laforin
Malin Regulates Wnt Signaling Pathway through Degradation of Dishevelled2. Jaiprakash Sharma, et al. J Biol Chem. 2012 Feb 24;287(9):6830-6839. PMC3307269, FIGURE 9

Schematic representation of the regulation of Wnt pathway by malin and laforin. Laforin is shown to function as a phosphatase for GSK-3β. It stimulates the degradation of β-catenin and down-regulates Wnt signaling by activating GSK-3β (). Our finding shows that malin down-regulates Wnt pathway by promoting degradation of Dvl2. Therefore, the loss of function of either malin or laforin could result in aberrant Wnt signaling, which might be one of the possible cause of LD pathogenesis.

Text mining of the figure suggests these Homo sapiens genes: WNT5B, WNT9B, WNT10A, WNT3A, WNT6, WNT3, WNT1, WNT4, WNT16, WNT10B, WNT8B, WNT5A, WNT2, WNT7A, WNT7B, WNT11, WNT9A, GSK3B, WNT8A, WNT2B, DVL2
